Pathway: dimethylallyl diphosphate biosynthesis
Organism: Nitratidesulfovibrio vulgaris (strain DSM 19637 / Miyazaki F) (Desulfovibrio vulgaris)

Class: Isoprenoid biosynthesis

Sub-pathway: dimethylallyl diphosphate from (2E)-4-hydroxy-3-methylbutenyl diphosphate
Step 1 of 1: 4-hydroxy-3-methylbut-2-enyl diphosphate reductase, gene ispH (DvMF_2020), UniProt B8DMK7, EC 1.17.7.4
  isopentenyl diphosphate + 2 oxidized [2Fe-2S]-[ferredoxin] + H2O = (2E)-4-hydroxy-3-methylbut-2-enyl diphosphate + 2 reduced [2Fe-2S]-[ferredoxin] + 2 H(+) [RHEA:24488]
  dimethylallyl diphosphate + 2 oxidized [2Fe-2S]-[ferredoxin] + H2O = (2E)-4-hydroxy-3-methylbut-2-enyl diphosphate + 2 reduced [2Fe-2S]-[ferredoxin] + 2 H(+) [RHEA:24825]
  Cofactors: [4Fe-4S] cluster
  Evidence for the pathway: by sequence model
